A mathematical model (Severe acute respiratory syndrome coronavirus 2; Homo sapiens)

Compartments: Counties_with_airports (size 1) NCIT:C111076, NCIT:C43482; Counties_neighbouring_counties_with_airports (size 1) NCIT:C43482, NCIT:C111076; Counties_with_highways (size 1) NCIT:C111076, NCIT:C43482; Low_risk_counties (size 1) NCIT:C111076, NCIT:C43482

Species
- Susceptible_Counties_with_airports: in Counties_with_airports; initial 4.05288e+06; NCIT:C171133
- Infected_Counties_with_airports: in Counties_with_airports; initial 30; NCIT:C171133
- Hospitalised_Counties_with_airports: in Counties_with_airports; initial 0; NCIT:C25179; NCIT:C171133
- ICU_Counties_with_airports: in Counties_with_airports; initial 0; NCIT:C25179; NCIT:C53511; NCIT:C171133
- Deceased_Counties_with_airports: in Counties_with_airports; initial 0; NCIT:C28554
- Recovered_Counties_with_airports: in Counties_with_airports; initial 0; NCIT:C171133
- Discharged_Counties_with_airports: in Counties_with_airports; initial 0; NCIT:C154475
- Susceptible_Counties_neighbouring_counties_with_airports: in Counties_neighbouring_counties_with_airports; initial 4.43167e+06; NCIT:C171133
- Infected_Counties_neighbouring_counties_with_airports: in Counties_neighbouring_counties_with_airports; initial 26; NCIT:C171133
- Hospitalised_Counties_neighbouring_counties_with_airports: in Counties_neighbouring_counties_with_airports; initial 0; NCIT:C25179; NCIT:C171133
- ICU_Counties_neighbouring_counties_with_airports: in Counties_neighbouring_counties_with_airports; initial 0; NCIT:C53511; NCIT:C25179; NCIT:C171133
- Deceased_Counties_neighbouring_counties_with_airports: in Counties_neighbouring_counties_with_airports; initial 0; NCIT:C28554
- Recovered_Counties_neighbouring_counties_with_airports: in Counties_neighbouring_counties_with_airports; initial 0; NCIT:C171133
- Discharged_Counties_neighbouring_counties_with_airports: in Counties_neighbouring_counties_with_airports; initial 0; NCIT:C154475
- Susceptible_Counties_with_highways: in Counties_with_highways; initial 1.81106e+06; NCIT:C171133
- Infected_Counties_with_highways: in Counties_with_highways; initial 10; NCIT:C171133
- Hospitalised_Counties_with_highways: in Counties_with_highways; initial 0; NCIT:C25179; NCIT:C171133
- ICU_Counties_with_highways: in Counties_with_highways; initial 0; NCIT:C25179; NCIT:C53511; NCIT:C171133
- Deceased_Counties_with_highways: in Counties_with_highways; initial 0; NCIT:C28554
- Recovered_Counties_with_highways: in Counties_with_highways; initial 0; NCIT:C171133
- Discharged_Counties_with_highways: in Counties_with_highways; initial 0; NCIT:C154475
- Susceptible_Low_risk_counties: in Low_risk_counties; initial 1.26994e+06; NCIT:C171133
- Infected_Low_risk_counties: in Low_risk_counties; initial 6; NCIT:C171133
- Hospitalised_Low_risk_counties: in Low_risk_counties; initial 0; NCIT:C25179; NCIT:C171133
- ICU_Low_risk_counties: in Low_risk_counties; initial 0; NCIT:C25179; NCIT:C53511; NCIT:C171133
- Deceased_Low_risk_counties: in Low_risk_counties; initial 0; NCIT:C28554
- Recovered_Low_risk_counties: in Low_risk_counties; initial 0; NCIT:C171133
- Discharged_Low_risk_counties: in Low_risk_counties; initial 0; NCIT:C154475

Reactions
1. Susceptible_to_Infected_Counties_with_airports: Susceptible_Counties_with_airports => Infected_Counties_with_airports
   rate = Counties_with_airports * Rate_Law_for_reaction(epsilon, lambda_Counties_with_airports, Susceptible_Counties_with_airports, Infected_Counties_with_airports, Population_Counties_with_airports)
   NCIT:C128320, NCIT:C171133
2. Infected_to_Hospitalised_Counties_with_airports: Infected_Counties_with_airports => Hospitalised_Counties_with_airports
   rate = Counties_with_airports * eta_Counties_with_airports * Infected_Counties_with_airports
   NCIT:C25179, NCIT:C171133
3. Infected_to_Deceased_Counties_with_airports: Infected_Counties_with_airports => Deceased_Counties_with_airports
   rate = Counties_with_airports * psi * Infected_Counties_with_airports
   NCIT:C28554
4. Infected_to_Recovered_Counties_with_airports: Infected_Counties_with_airports => Recovered_Counties_with_airports
   rate = Counties_with_airports * delta * Infected_Counties_with_airports
   NCIT:C71133
5. Hospitalised_to_ICU_Counties_with_airports: Hospitalised_Counties_with_airports => ICU_Counties_with_airports
   rate = Counties_with_airports * omega_Counties_with_airports * Hospitalised_Counties_with_airports
   NCIT:C171454, NCIT:C171133
6. Hospitalised_to_Discharged_Counties_with_airports: Hospitalised_Counties_with_airports => Discharged_Counties_with_airports
   rate = Counties_with_airports * sigma * Hospitalised_Counties_with_airports
7. ICU_to_Hospitalised_Counties_with_airports: ICU_Counties_with_airports => Hospitalised_Counties_with_airports
   rate = Counties_with_airports * xi * ICU_Counties_with_airports
   NCIT:C94226, NCIT:C171133
8. ICU_to_Deceased_Counties_with_airports: ICU_Counties_with_airports => Deceased_Counties_with_airports
   rate = Counties_with_airports * mu_Counties_with_airports * ICU_Counties_with_airports
   NCIT:C28554
9. Susceptible_to_Infected_Counties_neighbouring_counties_with_airports: Susceptible_Counties_neighbouring_counties_with_airports => Infected_Counties_neighbouring_counties_with_airports
   modifier: Infected_Counties_with_airports (raises the rate)
   rate = Rate_Law_for_reaction_8(Susceptible_Counties_neighbouring_counties_with_airports, phi, Infected_Counties_with_airports, Population_Counties_with_airports, epsilon, lambda_Counties_neighbouring_counties_with_airports, Infected_Counties_neighbouring_counties_with_airports, Population_Counties_neighbouring_counties_with_airports)
   NCIT:C128320, NCIT:C171133
10. Infected_to_Hospitalised_Counties_neighbouring_counties_with_airports: Infected_Counties_neighbouring_counties_with_airports => Hospitalised_Counties_neighbouring_counties_with_airports
   rate = Counties_neighbouring_counties_with_airports * eta_Counties_neighbouring_counties_with_airports * Infected_Counties_neighbouring_counties_with_airports
   NCIT:C25179, NCIT:C171133
11. Infected_to_Deceased_Counties_neighbouring_counties_with_airports: Infected_Counties_neighbouring_counties_with_airports => Deceased_Counties_neighbouring_counties_with_airports
   rate = Counties_neighbouring_counties_with_airports * psi * Infected_Counties_neighbouring_counties_with_airports
   NCIT:C28554
12. Infected_to_Recovered_Counties_neighbouring_counties_with_airports: Infected_Counties_neighbouring_counties_with_airports => Recovered_Counties_neighbouring_counties_with_airports
   rate = Counties_neighbouring_counties_with_airports * delta * Infected_Counties_neighbouring_counties_with_airports
   NCIT:C171133
13. Hospitalised_to_ICU_Counties_neighbouring_counties_with_airports: Hospitalised_Counties_neighbouring_counties_with_airports => ICU_Counties_neighbouring_counties_with_airports
   rate = Counties_neighbouring_counties_with_airports * omega_Counties_neighbouring_counties_with_airports * Hospitalised_Counties_neighbouring_counties_with_airports
   NCIT:C171454, NCIT:C171133
14. Hospitalised_to_Discharged_Counties_neighbouring_counties_with_airports: Hospitalised_Counties_neighbouring_counties_with_airports => Discharged_Counties_neighbouring_counties_with_airports
   rate = Counties_neighbouring_counties_with_airports * sigma * Hospitalised_Counties_neighbouring_counties_with_airports
15. ICU_to_Hospitalised_Counties_neighbouring_counties_with_airports: ICU_Counties_neighbouring_counties_with_airports => Hospitalised_Counties_neighbouring_counties_with_airports
   rate = Counties_neighbouring_counties_with_airports * xi * ICU_Counties_neighbouring_counties_with_airports
   NCIT:C94226, NCIT:C171133
16. ICU_to_Deceased_Counties_neighbouring_counties_with_airports: ICU_Counties_neighbouring_counties_with_airports => Deceased_Counties_neighbouring_counties_with_airports
   rate = Counties_neighbouring_counties_with_airports * mu_Counties_neighbouring_counties_with_airports * ICU_Counties_neighbouring_counties_with_airports
   NCIT:C28554
17. Susceptible_to_Infected_Counties_with_highways: Susceptible_Counties_with_highways => Infected_Counties_with_highways
   modifier: Infected_Counties_neighbouring_counties_with_airports (raises the rate)
   rate = Rate_Law_for_reaction_16(tau, Infected_Counties_neighbouring_counties_with_airports, Population_Counties_neighbouring_counties_with_airports, epsilon, lambda_Counties_with_highways, Infected_Counties_with_highways, Population_Counties_with_highways, Susceptible_Counties_with_highways)
   NCIT:C128320, NCIT:C171133
18. Infected_to_Hospitalised_Counties_with_highways: Infected_Counties_with_highways => Hospitalised_Counties_with_highways
   rate = Counties_with_highways * eta_Counties_with_highways * Infected_Counties_with_highways
   NCIT:C25179, NCIT:C171133
19. Infected_to_Deceased_Counties_with_highways: Infected_Counties_with_highways => Deceased_Counties_with_highways
   rate = Counties_with_highways * psi * Infected_Counties_with_highways
   NCIT:C28554
20. Infected_to_Recovered_Counties_with_highways: Infected_Counties_with_highways => Recovered_Counties_with_highways
   rate = Counties_with_highways * delta * Infected_Counties_with_highways
   NCIT:C171133
21. Hospitalised_to_ICU_Counties_with_highways: Hospitalised_Counties_with_highways => ICU_Counties_with_highways
   rate = Counties_with_highways * omega_Counties_with_highways * Hospitalised_Counties_with_highways
   NCIT:C171454, NCIT:C171133
22. Hospitalised_to_Discharged_Counties_with_highways: Hospitalised_Counties_with_highways => Discharged_Counties_with_highways
   rate = Counties_with_highways * sigma * Hospitalised_Counties_with_highways
23. ICU_to_Hospitalised_Counties_with_highways: ICU_Counties_with_highways => Hospitalised_Counties_with_highways
   rate = Counties_with_highways * xi * ICU_Counties_with_highways
   NCIT:C94226, NCIT:C171133
24. ICU_to_Deceased_Counties_with_highways: ICU_Counties_with_highways => Deceased_Counties_with_highways
   rate = Counties_with_highways * mu_Counties_with_highways * ICU_Counties_with_highways
   NCIT:C28554
25. Susceptible_to_Infected_Low_risk_counties: Susceptible_Low_risk_counties => Infected_Low_risk_counties
   modifiers: Infected_Counties_neighbouring_counties_with_airports (raises the rate), Infected_Counties_with_highways (raises the rate)
   rate = Rate_Law_for_reaction_24(Susceptible_Low_risk_counties, gamma, Infected_Counties_neighbouring_counties_with_airports, Population_Counties_neighbouring_counties_with_airports, alpha, Infected_Counties_with_highways, Population_Counties_with_highways, epsilon, lambda_Low_risk_counties, Infected_Low_risk_counties, Population_Low_risk_counties)
   NCIT:C128320, NCIT:C171133
26. Infected_to_Hospitalised_Low_risk_counties: Infected_Low_risk_counties => Hospitalised_Low_risk_counties
   rate = Low_risk_counties * eta_Low_risk_counties * Infected_Low_risk_counties
   NCIT:C25179, NCIT:C171133
27. Infected_to_Deceased_Low_risk_counties: Infected_Low_risk_counties => Deceased_Low_risk_counties
   rate = Low_risk_counties * psi * Infected_Low_risk_counties
   NCIT:C28554
28. Infected_to_Recovered_Low_risk_counties: Infected_Low_risk_counties => Recovered_Low_risk_counties
   rate = Low_risk_counties * delta * Infected_Low_risk_counties
   NCIT:C171133
29. Hospitalised_to_ICU_Low_risk_counties: Hospitalised_Low_risk_counties => ICU_Low_risk_counties
   rate = Low_risk_counties * omega_Low_risk_counties * Hospitalised_Low_risk_counties
   NCIT:C171454, NCIT:C171133
30. Hospitalised_to_Discharged_Low_risk_counties: Hospitalised_Low_risk_counties => Discharged_Low_risk_counties
   rate = Low_risk_counties * sigma * Hospitalised_Low_risk_counties
31. ICU_to_Hospitalised_Low_risk_counties: ICU_Low_risk_counties => Hospitalised_Low_risk_counties
   rate = Low_risk_counties * xi * ICU_Low_risk_counties
   NCIT:C94226, NCIT:C171133
32. ICU_to_Deceased_Low_risk_counties: ICU_Low_risk_counties => Deceased_Low_risk_counties
   rate = Low_risk_counties * mu_Low_risk_counties * ICU_Low_risk_counties
   NCIT:C28554

Rules and equations
- Population_Counties_with_airports = Metabolite_3 + Metabolite_2 + Metabolite_1 + Metabolite_4 + Metabolite_5 + Metabolite_6 + Metabolite_0
- Population_Counties_with_highways = Metabolite_17 + Metabolite_16 + Metabolite_15 + Metabolite_18 + Metabolite_19 + Metabolite_20 + Metabolite_14
- Cumulative_cases_Counties_with_airports = Infected_Counties_with_airports + Recovered_Counties_with_airports + Discharged_Counties_with_airports + Deceased_Counties_with_airports
- Population_Low_risk_counties = Metabolite_24 + Metabolite_23 + Metabolite_22 + Metabolite_25 + Metabolite_26 + Metabolite_27 + Metabolite_21
- Population_Counties_neighbouring_counties_with_airports = Metabolite_10 + Metabolite_9 + Metabolite_8 + Metabolite_11 + Metabolite_12 + Metabolite_13 + Metabolite_7
- Cumulative_cases_Low_risk_counties = Deceased_Low_risk_counties + Recovered_Low_risk_counties + Discharged_Low_risk_counties + Infected_Low_risk_counties
- Cumulative_cases_Counties_neighbouring_counties_with_airports = Deceased_Counties_neighbouring_counties_with_airports + Recovered_Counties_neighbouring_counties_with_airports + Discharged_Counties_neighbouring_counties_with_airports + Infected_Counties_neighbouring_counties_with_airports
- Total_hospitalisations = Deceased_Counties_with_airports + Discharged_Counties_neighbouring_counties_with_airports + Deceased_Counties_neighbouring_counties_with_airports + Deceased_Counties_with_highways + Deceased_Low_risk_counties + Discharged_Counties_with_airports + Discharged_Counties_with_highways + Discharged_Low_risk_counties
- Cumulative_cases_Counties_with_highways = Deceased_Counties_with_highways + Recovered_Counties_with_highways + Discharged_Counties_with_highways + Infected_Counties_with_highways
- Total_cumulative_cases = Cumulative_cases_Counties_with_airports + Cumulative_cases_Counties_neighbouring_counties_with_airports + Cumulative_cases_Counties_with_highways + Cumulative_cases_Low_risk_counties
- Total_deaths = Deceased_Counties_with_airports + Deceased_Counties_neighbouring_counties_with_airports + Deceased_Counties_with_highways + Deceased_Low_risk_counties

Functions
- Rate_Law_for_reaction(epsilon, lambda_1, S1, I1, N1) = epsilon * lambda_1 * S1 * I1 / N1
- Rate_Law_for_reaction_8(S2, phi, I1, N1, epsilon, lambda_2, I2, N2) = S2 * (phi * I1 / N1 + epsilon * lambda_2 * I2 / N2)
- Rate_Law_for_reaction_16(tau, I2, N2, epsilon, lambda_3, I3, N3, S3) = S3 * (tau * I2 / N2 + epsilon * lambda_3 * I3 / N3)
- Rate_Law_for_reaction_24(S4, gamma, I2, N2, alpha, I3, N3, epsilon, lambda_4, I4, N4) = S4 * (gamma * I2 / N2 + alpha * I3 / N3 + epsilon * lambda_4 * I4 / N4)

Parameters
lambda_Counties_with_airports = 0.41; lambda_Counties_neighbouring_counties_with_airports = 0.34; lambda_Counties_with_highways = 0.23; lambda_Low_risk_counties = 0.13; epsilon = 1; delta = 0.229885; eta_Counties_with_airports = 0.05; eta_Counties_neighbouring_counties_with_airports = 0.07; eta_Counties_with_highways = 0.07; eta_Low_risk_counties = 0.14; omega_Counties_with_airports = 0.04; omega_Counties_neighbouring_counties_with_airports = 0.06
omega_Counties_with_highways = 0.04; omega_Low_risk_counties = 0.07; xi = 0.06; sigma = 0.08; mu_Counties_with_airports = 0.22; mu_Counties_neighbouring_counties_with_airports = 0.17; mu_Counties_with_highways = 0.05; mu_Low_risk_counties = 0.25; psi = 0.01; phi = 0.04; tau = 0.08; gamma = 0.02
alpha = 0.03; Metabolite_11 (Initial for Deceased_Counties_neighbouring_counties_with_airports) = 0; Metabolite_13 (Initial for Discharged_Counties_neighbouring_counties_with_airports) = 0; Metabolite_9 (Initial for Hospitalised_Counties_neighbouring_counties_with_airports) = 0; Metabolite_10 (Initial for ICU_Counties_neighbouring_counties_with_airports) = 0; Metabolite_8 (Initial for Infected_Counties_neighbouring_counties_with_airports) = 26; Metabolite_12 (Initial for Recovered_Counties_neighbouring_counties_with_airports) = 0; Metabolite_7 (Initial for Susceptible_Counties_neighbouring_counties_with_airports) = 4.43167e+06; Metabolite_4 (Initial for Deceased_Counties_with_airports) = 0; Metabolite_6 (Initial for Discharged_Counties_with_airports) = 0; Metabolite_2 (Initial for Hospitalised_Counties_with_airports) = 0; Metabolite_3 (Initial for ICU_Counties_with_airports) = 0
Metabolite_1 (Initial for Infected_Counties_with_airports) = 30; Metabolite_5 (Initial for Recovered_Counties_with_airports) = 0; Metabolite_0 (Initial for Susceptible_Counties_with_airports) = 4.05288e+06; Metabolite_18 (Initial for Deceased_Counties_with_highways) = 0; Metabolite_20 (Initial for Discharged_Counties_with_highways) = 0; Metabolite_16 (Initial for Hospitalised_Counties_with_highways) = 0; Metabolite_17 (Initial for ICU_Counties_with_highways) = 0; Metabolite_15 (Initial for Infected_Counties_with_highways) = 10; Metabolite_19 (Initial for Recovered_Counties_with_highways) = 0; Metabolite_14 (Initial for Susceptible_Counties_with_highways) = 1.81106e+06; Metabolite_25 (Initial for Deceased_Low_risk_counties) = 0; Metabolite_27 (Initial for Discharged_Low_risk_counties) = 0
Metabolite_23 (Initial for Hospitalised_Low_risk_counties) = 0; Metabolite_24 (Initial for ICU_Low_risk_counties) = 0; Metabolite_22 (Initial for Infected_Low_risk_counties) = 6; Metabolite_26 (Initial for Recovered_Low_risk_counties) = 0; Metabolite_21 (Initial for Susceptible_Low_risk_counties) = 1.26994e+06

Initial assignments
- Metabolite_11 = Deceased_Counties_neighbouring_counties_with_airports
- Metabolite_13 = Discharged_Counties_neighbouring_counties_with_airports
- Metabolite_9 = Hospitalised_Counties_neighbouring_counties_with_airports
- Metabolite_10 = ICU_Counties_neighbouring_counties_with_airports
- Metabolite_8 = Infected_Counties_neighbouring_counties_with_airports
- Metabolite_12 = Recovered_Counties_neighbouring_counties_with_airports
- Metabolite_7 = Susceptible_Counties_neighbouring_counties_with_airports
- Metabolite_4 = Deceased_Counties_with_airports
- Metabolite_6 = Discharged_Counties_with_airports
- Metabolite_2 = Hospitalised_Counties_with_airports
- Metabolite_3 = ICU_Counties_with_airports
- Metabolite_1 = Infected_Counties_with_airports
- Metabolite_5 = Recovered_Counties_with_airports
- Metabolite_0 = Susceptible_Counties_with_airports
- Metabolite_18 = Deceased_Counties_with_highways
- Metabolite_20 = Discharged_Counties_with_highways
- Metabolite_16 = Hospitalised_Counties_with_highways
- Metabolite_17 = ICU_Counties_with_highways
- Metabolite_15 = Infected_Counties_with_highways
- Metabolite_19 = Recovered_Counties_with_highways
- Metabolite_14 = Susceptible_Counties_with_highways
- Metabolite_25 = Deceased_Low_risk_counties
- Metabolite_27 = Discharged_Low_risk_counties
- Metabolite_23 = Hospitalised_Low_risk_counties
- Metabolite_24 = ICU_Low_risk_counties
- Metabolite_22 = Infected_Low_risk_counties
- Metabolite_26 = Recovered_Low_risk_counties
- Metabolite_21 = Susceptible_Low_risk_counties

Events
- Lockdown: when time > 22, set epsilon = 0.75

This is Cuadros2020 - SIHRD spatiotemporal model of COVID-19 transmission in Ohio (BioModels BIOMD0000000969).

Organism: Severe acute respiratory syndrome coronavirus 2; Homo sapiens
Publication: PMID 32736312
Annotated as: DOID:0080600

The role of geospatial disparities in the dynamics of the COVID-19 pandemic is poorly understood. We developed a spatially-explicit mathematical model to simulate transmission dynamics of COVID-19 disease infection in relation with the uneven distribution of the healthcare capacity in Ohio, U.S. The results showed substantial spatial variation in the spread of the disease, with localized areas showing marked differences in disease attack rates. Higher COVID-19 attack rates experienced in some highly connected and urbanized areas (274 cases per 100,000 people) could substantially impact the critical health care response of these areas regardless of their potentially high healthcare capacity compared to more rural and less connected counterparts (85 cases per 100,000). Accounting for the spatially uneven disease diffusion linked to the geographical distribution of the critical care resources is essential in designing effective prevention and control programmes aimed at reducing the impact of COVID-19 pandemic.